Reaction: reduced [NADPH--hemoprotein reductase] + a jasmonyl-L-amino acid + O2 = oxidized [NADPH--hemoprotein reductase] + a 12-hydroxyjasmonyl-L-alpha-amino acid + H2O
Not balanced or not checked.
Compounds:
- reduced [NADPH--hemoprotein reductase] (MNXM1090405; rheaG:11964)
- a jasmonyl-L-amino acid (MNXM491475; chebi:136183), C14H19NO4*, charge -1, SMILES [*][C@H](NC(=O)CC1CCC(=O)C1C/C=C\CC)C(=O)[O-]
- O2 (MNXM735438; chebi:15379), O2, charge 0, SMILES O=O
- oxidized [NADPH--hemoprotein reductase] (MNXM1090406; rheaG:11965)
- a 12-hydroxyjasmonyl-L-alpha-amino acid (MNXM742188; chebi:138374), C14H19NO5*, charge -1, SMILES [*][C@H](NC(=O)CC1CCC(=O)C1C/C=C\CCO)C(=O)[O-]
- H2O (WATER; mnx:WATER), H2O, charge 0, SMILES [H]O[H]

The same reaction in each source database:
- Rhea: a jasmonyl-L-amino acid + reduced [NADPH--hemoprotein reductase] + O2 = a 12-hydroxyjasmonyl-L-alpha-amino acid + oxidized [NADPH--hemoprotein reductase] + H2O + H(+)

Names: jasmonoyl-L-amino acid 12-hydroxylase
EC numbers: 1.14.14.48 (jasmonoyl-L-amino acid 12-hydroxylase)
Source identifiers: Rhea 54832
MetaNetX MNXR170372
